Ercc5 (MGI:MGI:103582)
Organism: Mus musculus
Type: Gene Ontology causal activity model

Annotated activities:
- Ercc5 acts causally upstream of or within multicellular organism growth [PMID 10022922]
- Ercc5 acts causally upstream of or within UV protection [PMID 8703115]
- Ercc5 acts causally upstream of or within determination of adult lifespan [PMID 15082767]
- Ercc5 acts causally upstream of or within nucleotide-excision repair (occurs in fibroblast) [PMID 10022922]
- Ercc5 acts causally upstream of or within DNA repair [PMID 15082767]
- Ercc5 acts causally upstream of or within response to UV [PMID 15082767]